Complex: TFIID complex
Species: Homo sapiens
Database: CORUM
Functions: DNA binding; nucleus; DNA-templated transcription initiation; regulation of DNA-templated transcription; regulation of RNA biosynthetic process
Purification: anti bait coimmunoprecipitation
Reference: PMID 8663456

Subunits (10):
- TAF10 (TATA-box binding protein associated factor 10): Transcription initiation factor TFIID subunit 10
- TAF11 (TATA-box binding protein associated factor 11): Transcription initiation factor TFIID subunit 11
- TAF12 (TATA-box binding protein associated factor 12): Transcription initiation factor TFIID subunit 12
- TAF4 (TATA-box binding protein associated factor 4): Transcription initiation factor TFIID subunit 4
- TAF6 (TATA-box binding protein associated factor 6): Transcription initiation factor TFIID subunit 6
- TAF9 (TATA-box binding protein associated factor 9): Transcription initiation factor TFIID subunit 9
- TAF7 (TATA-box binding protein associated factor 7): Transcription initiation factor TFIID subunit 7
- TAF1 (TATA-box binding protein associated factor 1): Transcription initiation factor TFIID subunit 1
- TAF5 (TATA-box binding protein associated factor 5): Transcription initiation factor TFIID subunit 5
- TBP (TATA-box binding protein): TATA-box-binding protein
